# MRIP-RHOA complex

Organism: Homo sapiens
Source: CORUM
Purification: pull down
Reference: PMID 14506264

Subunits (2):
- MPRIP (myosin phosphatase Rho interacting protein): Myosin phosphatase Rho-interacting protein
- RHOA (ras homolog family member A): Transforming protein RhoA

Functions: protein binding
